Organism: Mus musculus

Receptors in cell-cell communication lists:
Gria1 (Glutamate receptor 1): listed by CellChatDB v2; Glutamate signalling; non-protein signaling; PMID 24155668, 14612154
Gria2 (Glutamate receptor 2): listed by CellChatDB v2; Glutamate signalling; non-protein signaling; PMID 24155668, 14612154
Gria3 (Glutamate receptor 3): listed by CellChatDB v2; Glutamate signalling; non-protein signaling; PMID 24155668, 14612154
Gria4 (Glutamate receptor 4): listed by CellChatDB v2; Glutamate signalling; non-protein signaling; PMID 24155668, 14612154
Grik1 (Glutamate receptor ionotropic, kainate 1): listed by CellChatDB v2; Glutamate signalling; non-protein signaling; PMID 24155668, 14612154
Grik1+Grik4: listed by CellChatDB v2; Glutamate signalling; non-protein signaling; PMID 24155668, 31776169, 32594024
Grik1+Grik5: listed by CellChatDB v2; Glutamate signalling; non-protein signaling; PMID 24155668, 31776169, 32594024
Grik2 (Glutamate receptor ionotropic, kainate 2): listed by CellChatDB v2; Glutamate signalling; non-protein signaling; PMID 24155668, 14612154
Grik2+Grik4: listed by CellChatDB v2; Glutamate signalling; non-protein signaling; PMID 24155668, 31776169, 32594024
Grik2+Grik5: listed by CellChatDB v2; Glutamate signalling; non-protein signaling; PMID 24155668, 31776169, 32594024
Grik3 (Glutamate receptor ionotropic, kainate 3): listed by CellChatDB v2; Glutamate signalling; non-protein signaling; PMID 24155668, 14612154
Grik3+Grik4: listed by CellChatDB v2; Glutamate signalling; non-protein signaling; PMID 24155668, 31776169, 32594024
Grik3+Grik5: listed by CellChatDB v2; Glutamate signalling; non-protein signaling; PMID 24155668, 31776169, 32594024
Grin1+Grin2a: listed by CellChatDB v2; Glutamate signalling; non-protein signaling; PMID 24155668, 31776169, 32594024
Grin1+Grin2b: listed by CellChatDB v2; Glutamate signalling; non-protein signaling; PMID 24155668, 31776169, 32594024
Grin1+Grin2c: listed by CellChatDB v2; Glutamate signalling; non-protein signaling; PMID 24155668, 31776169, 32594024
Grin1+Grin2d: listed by CellChatDB v2; Glutamate signalling; non-protein signaling; PMID 24155668, 31776169, 32594024
Grm1 (Metabotropic glutamate receptor 1): listed by CellChatDB v2; Glutamate signalling; non-protein signaling; PMID 24155668, 14612154
Grm2 (Metabotropic glutamate receptor 2): listed by CellChatDB v2; Glutamate signalling; non-protein signaling; PMID 24155668, 14612154
Grm3 (Metabotropic glutamate receptor 3): listed by CellChatDB v2; Glutamate signalling; non-protein signaling; PMID 24155668, 14612154
Grm4 (Metabotropic glutamate receptor 4): listed by CellChatDB v2; Glutamate signalling; non-protein signaling; PMID 24155668, 14612154
Grm5 (Metabotropic glutamate receptor 5): listed by CellChatDB v2; Glutamate signalling; non-protein signaling; PMID 24155668, 14612154
Grm6 (Metabotropic glutamate receptor 6): listed by CellChatDB v2; Glutamate signalling; non-protein signaling; PMID 24155668, 14612154
Grm7 (Metabotropic glutamate receptor 7): listed by CellChatDB v2; Glutamate signalling; non-protein signaling; PMID 24155668, 14612154
Grm8 (Metabotropic glutamate receptor 8): listed by CellChatDB v2; Glutamate signalling; non-protein signaling; PMID 24155668, 14612154

Ligand: Slc1a3+Gls